Air Pollutants (part 37 of 72)
Homo sapiens, Comparative Toxicogenomics Database, MeSH D000393

- [Air Pollutants results in increased abundance of Particulate Matter analog] which results in decreased expression of MISP mRNA (PMID 38156290)
- [Air Pollutants results in increased abundance of Particulate Matter] which results in decreased expression of MISP mRNA (PMID 38156290)
- [Air Pollutants results in increased abundance of Particulate Matter analog] which results in decreased expression of MISP3 mRNA (PMID 38156290)
- [Air Pollutants results in increased abundance of Particulate Matter] which results in decreased expression of MISP3 mRNA (PMID 38156290)
- [Air Pollutants results in increased abundance of Particulate Matter] which results in decreased expression of MITD1 mRNA (PMID 37586242)
- [Air Pollutants results in increased abundance of [Acrolein co-treated with methacrylaldehyde co-treated with alpha-pinene co-treated with Ozone]] which affects the expression of MITF mRNA (PMID 32699268)
- [Air Pollutants results in increased abundance of [Acrolein co-treated with methacrylaldehyde co-treated with alpha-pinene co-treated with Ozone]] which results in increased oxidation of MKI67 mRNA (PMID 32699268)
- [Air Pollutants results in increased abundance of Particulate Matter analog] which results in decreased expression of MKI67 mRNA (PMID 38156290)
- [Air Pollutants results in increased abundance of Particulate Matter] which results in decreased expression of MKI67 mRNA (PMID 38156290)
- [Air Pollutants results in increased abundance of Particulate Matter] which results in decreased expression of MKKS mRNA (PMID 37586242)
- [Air Pollutants results in increased abundance of [Acrolein co-treated with methacrylaldehyde co-treated with alpha-pinene co-treated with Ozone]] which results in decreased expression of MKLN1 mRNA (PMID 32699268)
- [Air Pollutants results in increased abundance of Ozone] which affects the expression of MKNK2 mRNA (PMID 35430440)
- [Air Pollutants results in increased abundance of [Acrolein co-treated with methacrylaldehyde co-treated with alpha-pinene co-treated with Ozone]] which results in increased oxidation of MKS1 mRNA (PMID 32699268)
- [Smoke results in increased abundance of Air Pollutants] which results in increased expression of MKX mRNA (PMID 38245732)
- [Smoke results in increased abundance of Air Pollutants] which results in increased expression of MLF1 mRNA (PMID 38245732)
- [Air Pollutants results in increased abundance of Ozone] which affects the expression of MLF2 mRNA (PMID 35430440)
- [Air Pollutants results in increased abundance of [Acrolein co-treated with methacrylaldehyde co-treated with alpha-pinene co-treated with Ozone]] which affects the expression of and affects the oxidation of MLH1 mRNA (PMID 32699268)
- [Air Pollutants results in increased abundance of Particulate Matter] which results in decreased expression of MLH1 mRNA (PMID 37586242)
- [Air Pollutants results in increased abundance of Particulate Matter] which results in increased expression of MLLT1 mRNA (PMID 37586242)
- [Air Pollutants results in increased abundance of Particulate Matter] which results in increased expression of MLLT10P1 mRNA (PMID 37586242)
- [Air Pollutants results in increased abundance of Particulate Matter] which results in decreased expression of MLLT11 mRNA (PMID 37586242, 38156290)
- [[Coal results in increased abundance of Smoke] which results in increased abundance of Air Pollutants] which results in decreased expression of MLLT11 mRNA (PMID 26468118)
- [Air Pollutants results in increased abundance of Particulate Matter analog] which results in decreased expression of MLLT3 mRNA (PMID 38156290)
- [Air Pollutants results in increased abundance of Particulate Matter] which results in decreased expression of MLLT3 mRNA (PMID 38156290)
- [Smoke results in increased abundance of Air Pollutants] which results in decreased expression of MLLT3 mRNA (PMID 38245732)
- [Air Pollutants results in increased abundance of Particulate Matter] which results in increased expression of MLLT6 mRNA (PMID 37586242)
- [Air Pollutants results in increased abundance of Particulate Matter] which affects the methylation of and affects the expression of MLST8 mRNA (PMID 33212358)
- [Air Pollutants results in increased abundance of Ozone] which affects the expression of MLX mRNA (PMID 35430440)
- [Air Pollutants results in increased abundance of Ozone] which affects the expression of MLXIP mRNA (PMID 35430440)
- [Air Pollutants results in increased abundance of Particulate Matter] which results in increased expression of MLXIP mRNA (PMID 37586242)
- [Air Pollutants results in increased abundance of Particulate Matter] which results in decreased expression of MLXIPL mRNA (PMID 38156290)
- [Air Pollutants results in increased abundance of Ozone] which affects the expression of MMACHC mRNA (PMID 35430440)
- [Air Pollutants results in increased abundance of Particulate Matter] which results in decreased expression of MMADHC mRNA (PMID 37586242)
- [Air Pollutants results in increased abundance of Particulate Matter] which results in decreased expression of MMD mRNA (PMID 37586242)
- [Air Pollutants results in increased abundance of [Acrolein co-treated with methacrylaldehyde co-treated with alpha-pinene co-treated with Ozone]] which results in increased expression of and results in increased oxidation of MME mRNA (PMID 32699268)
- [Air Pollutants results in increased abundance of Ozone] which affects the expression of MME mRNA (PMID 35430440)
- [Air Pollutants results in increased abundance of Particulate Matter] which results in decreased expression of MME mRNA (PMID 37586242)
- [[Coal results in increased abundance of Smoke] which results in increased abundance of Air Pollutants] which results in decreased expression of MMGT1 mRNA (PMID 26468118)
- Acetylcysteine inhibits the reaction [[Air Pollutants results in increased abundance of Particulate Matter] which results in increased expression of MMP1 mRNA] (PMID 29731195)
- [Air Pollutants results in increased abundance of Particulate Matter analog] which results in increased expression of MMP1 mRNA (PMID 38156290)
- [Air Pollutants results in increased abundance of Particulate Matter] which results in decreased expression of MMP1 mRNA (PMID 37586242)
- [Air Pollutants results in increased abundance of Particulate Matter] which results in increased expression of MMP1 mRNA (PMID 29731195, 32487172, 36685853)
- [Air Pollutants results in increased abundance of Particulate Matter] which results in increased secretion of MMP1 protein (PMID 29731195)
- [Smoke results in increased abundance of Air Pollutants] which results in decreased expression of MMP10 mRNA (PMID 38245732)
- [Smoke results in increased abundance of Air Pollutants] which results in decreased expression of MMP13 mRNA (PMID 38245732)
- [Air Pollutants results in increased abundance of Particulate Matter analog] which results in decreased expression of MMP15 mRNA (PMID 38156290)
- [Air Pollutants results in increased abundance of Particulate Matter] which results in decreased expression of MMP15 mRNA (PMID 38156290)
- [Air Pollutants results in increased abundance of Ozone] which affects the expression of MMP17 mRNA (PMID 35430440)
- [Air Pollutants results in increased abundance of Particulate Matter] which results in decreased expression of MMP17 mRNA (PMID 38156290)
- [Air Pollutants results in increased abundance of Particulate Matter] which results in increased expression of MMP17 mRNA (PMID 37586242)
- [Air Pollutants results in increased abundance of Ozone] which results in increased expression of MMP2 mRNA (PMID 22196529)
- [Air Pollutants results in increased abundance of Particulate Matter] which results in decreased expression of MMP2 mRNA (PMID 38156290)
- [Air Pollutants results in increased abundance of Particulate Matter] which results in increased expression of MMP2 mRNA (PMID 39671242)
- [Air Pollutants results in increased abundance of Particulate Matter] which results in increased expression of MMP2 protein (PMID 39671242)
- Glucose promotes the reaction [Air Pollutants results in increased activity of MMP2 protein] (PMID 26179980)
- Glucose promotes the reaction [Air Pollutants results in increased expression of MMP2 mRNA] (PMID 26179980)
- SB 203580 inhibits the reaction [Glucose promotes the reaction [Air Pollutants results in increased activity of MMP2 protein]] (PMID 26179980)
- [Air Pollutants results in increased abundance of Ozone] which affects the expression of MMP25 mRNA (PMID 35430440)
- [Air Pollutants results in increased abundance of Particulate Matter] which results in increased expression of MMP25-AS1 mRNA (PMID 37586242)
- [Air Pollutants results in increased abundance of Particulate Matter analog] which results in decreased expression of MMP28 mRNA (PMID 38156290)
- [Air Pollutants results in increased abundance of Particulate Matter] which results in decreased expression of MMP28 mRNA (PMID 38156290)
- [Smoke results in increased abundance of Air Pollutants] which results in decreased expression of MMP7 mRNA (PMID 38245732)
- [Air Pollutants results in increased abundance of Ozone] which results in increased expression of MMP8 mRNA (PMID 26035830)
- [Air Pollutants results in increased abundance of Ozone] which results in increased expression of MMP9 mRNA (PMID 26035830)
- [Air Pollutants results in increased abundance of Particulate Matter] which results in increased expression of MMP9 mRNA (PMID 39671242)
- [Air Pollutants results in increased abundance of Particulate Matter] which results in increased expression of MMP9 protein (PMID 39671242)
- [Air Pollutants results in increased abundance of [Sulfur Dioxide co-treated with Nitrogen Dioxide]] which affects the expression of MMP9 mRNA (PMID 35736886)
- [Air Pollutants results in increased abundance of [Sulfur Dioxide co-treated with Nitrogen Dioxide]] which results in decreased secretion of MMP9 protein (PMID 35736886)
- Glucose promotes the reaction [Air Pollutants results in increased activity of MMP9 protein] (PMID 26179980)
- Glucose promotes the reaction [Air Pollutants results in increased expression of MMP9 mRNA] (PMID 26179980)
- N-(N-(3,5-difluorophenacetyl)alanyl)phenylglycine tert-butyl ester inhibits the reaction [[Air Pollutants results in increased abundance of Particulate Matter] which results in increased expression of MMP9 protein] (PMID 39671242)
- SB 203580 inhibits the reaction [Glucose promotes the reaction [Air Pollutants results in increased activity of MMP9 protein]] (PMID 26179980)
- [Smoke results in increased abundance of Air Pollutants] which results in decreased expression of MMP9 mRNA (PMID 38245732)
- [[Vehicle Emissions results in increased abundance of Soot] co-treated with [Air Pollutants results in increased abundance of [Sulfur Dioxide co-treated with Nitrogen Dioxide]]] results in increased expression of MMP9 mRNA (PMID 35736886)
- [[Vehicle Emissions results in increased abundance of Soot] co-treated with [Air Pollutants results in increased abundance of [Sulfur Dioxide co-treated with Nitrogen Dioxide]]] results in increased secretion of MMP9 protein (PMID 35736886)
- [Air Pollutants results in increased abundance of Particulate Matter] which results in decreased expression of MMUT mRNA (PMID 37586242)
- [Air Pollutants results in increased abundance of Particulate Matter analog] which results in decreased expression of MN1 mRNA (PMID 38156290)
- [Air Pollutants results in increased abundance of Particulate Matter] which results in decreased expression of MN1 mRNA (PMID 38156290)
- [Smoke results in increased abundance of Air Pollutants] which results in decreased expression of MNAT1 mRNA (PMID 38245732)
- [Air Pollutants results in increased abundance of Particulate Matter] which results in decreased expression of MND1 mRNA (PMID 37586242)
- [Air Pollutants results in increased abundance of Ozone] which affects the expression of MNDA mRNA (PMID 35430440)
- [Smoke results in increased abundance of Air Pollutants] which results in increased expression of MNS1 mRNA (PMID 38245732)
- [Air Pollutants results in increased abundance of Ozone] which affects the expression of MNT mRNA (PMID 35430440)
- [Air Pollutants results in increased abundance of Particulate Matter] which results in decreased expression of MOAP1 mRNA (PMID 37586242)
- [Air Pollutants results in increased abundance of [Acrolein co-treated with methacrylaldehyde co-treated with alpha-pinene co-treated with Ozone]] which results in increased oxidation of MOB1A mRNA (PMID 32699268)
- [Air Pollutants results in increased abundance of Ozone] which affects the expression of MOB1A mRNA (PMID 35430440)
- [Air Pollutants results in increased abundance of Particulate Matter] which results in decreased expression of MOB1B mRNA (PMID 37586242)
- [Air Pollutants results in increased abundance of Particulate Matter] which results in increased expression of MOB3A mRNA (PMID 37586242)
- [Air Pollutants results in increased abundance of Particulate Matter analog] which results in decreased expression of MOB3B mRNA (PMID 38156290)
- [Air Pollutants results in increased abundance of Particulate Matter] which results in decreased expression of MOB3B mRNA (PMID 38156290)
- [Air Pollutants results in increased abundance of [Acrolein co-treated with methacrylaldehyde co-treated with alpha-pinene co-treated with Ozone]] which results in decreased expression of and results in increased oxidation of MOB3C mRNA (PMID 32699268)
- [Air Pollutants results in increased abundance of Ozone] which affects the expression of MOB4 mRNA (PMID 35430440)
- [Air Pollutants results in increased abundance of Particulate Matter analog] which results in increased expression of MOCOS mRNA (PMID 38156290)
- [Air Pollutants results in increased abundance of Particulate Matter] which results in increased expression of MOCOS mRNA (PMID 38156290)
- [Air Pollutants results in increased abundance of [Acrolein co-treated with methacrylaldehyde co-treated with alpha-pinene co-treated with Ozone]] which results in increased expression of MOCS1 mRNA (PMID 32699268)
- [Air Pollutants results in increased abundance of Particulate Matter] which results in decreased expression of MOCS2-DT mRNA (PMID 38200189)
- [Air Pollutants results in increased abundance of [Acrolein co-treated with methacrylaldehyde co-treated with alpha-pinene co-treated with Ozone]] which results in increased expression of and results in increased oxidation of MOGS mRNA (PMID 32699268)
- [Smoke results in increased abundance of Air Pollutants] which results in increased expression of MOK mRNA (PMID 38245732)
- [Air Pollutants results in increased abundance of Ozone] which affects the expression of MON1B mRNA (PMID 35430440)
- [Air Pollutants results in increased abundance of [Acrolein co-treated with methacrylaldehyde co-treated with alpha-pinene co-treated with Ozone]] which results in decreased expression of and results in increased oxidation of MON2 mRNA (PMID 32699268)
- [Smoke results in increased abundance of Air Pollutants] which results in decreased expression of MORC2-AS1 mRNA (PMID 38245732)
- [Air Pollutants results in increased abundance of [Acrolein co-treated with methacrylaldehyde co-treated with alpha-pinene co-treated with Ozone]] which results in increased oxidation of MORC3 mRNA (PMID 32699268)
- [Air Pollutants results in increased abundance of Particulate Matter] which results in decreased expression of MORC3 mRNA (PMID 37586242)
- [Air Pollutants results in increased abundance of Particulate Matter] which results in decreased expression of MORC4 mRNA (PMID 37586242)
- [Air Pollutants results in increased abundance of Particulate Matter] which results in increased expression of MORC4 mRNA (PMID 38156290)
- [Air Pollutants results in increased abundance of Particulate Matter] which results in decreased expression of MORF4L1 mRNA (PMID 37586242)
- [Air Pollutants results in increased abundance of Particulate Matter] which results in decreased expression of MORF4L2 mRNA (PMID 37586242)
- [Air Pollutants results in increased abundance of [Acrolein co-treated with methacrylaldehyde co-treated with alpha-pinene co-treated with Ozone]] which results in increased expression of MORN2 mRNA (PMID 32699268)
- [Air Pollutants results in increased abundance of Particulate Matter] which results in decreased expression of MORN2 mRNA (PMID 37586242)
- [[Coal results in increased abundance of Smoke] which results in increased abundance of Air Pollutants] which results in decreased expression of MORN2 mRNA (PMID 26468118)
- [Smoke results in increased abundance of Air Pollutants] which results in increased expression of MORN2 mRNA (PMID 38245732)
- [Smoke results in increased abundance of Air Pollutants] which results in increased expression of MORN3 mRNA (PMID 38245732)
- [Smoke results in increased abundance of Air Pollutants] which results in increased expression of MORN5 mRNA (PMID 38245732)
- [Air Pollutants results in increased abundance of Particulate Matter] which results in decreased expression of MOSMO mRNA (PMID 37586242)
- [Air Pollutants results in increased abundance of Particulate Matter] which results in increased expression of MOSMO mRNA (PMID 38156290)
- [Air Pollutants results in increased abundance of Particulate Matter] which results in decreased expression of MOSPD1 mRNA (PMID 37586242)
- [Air Pollutants results in increased abundance of Particulate Matter] which results in increased expression of MOSPD1 mRNA (PMID 38156290)
- [Air Pollutants results in increased abundance of Ozone] which affects the expression of MOSPD3 mRNA (PMID 35430440)
- [Air Pollutants results in increased abundance of Particulate Matter] which results in decreased expression of MOSPD3 mRNA (PMID 38156290)
- [Air Pollutants results in increased abundance of [Acrolein co-treated with methacrylaldehyde co-treated with alpha-pinene co-treated with Ozone]] which results in increased expression of MOV10 mRNA (PMID 32699268)
- [Air Pollutants results in increased abundance of Particulate Matter] which results in decreased expression of MPDU1-AS1 mRNA (PMID 38156290)
- [Air Pollutants results in increased abundance of [Acrolein co-treated with methacrylaldehyde co-treated with alpha-pinene co-treated with Ozone]] which results in increased expression of MPDZ mRNA (PMID 32699268)
- [Air Pollutants results in increased abundance of Particulate Matter] which results in decreased expression of MPDZ mRNA (PMID 37586242)
- [Air Pollutants results in increased abundance of Ozone] which affects the expression of MPEG1 mRNA (PMID 35430440)
- [Smoke results in increased abundance of Air Pollutants] which results in decreased expression of MPHOSPH6 mRNA (PMID 38245732)
- [Air Pollutants results in increased abundance of Ozone] which affects the expression of MPI mRNA (PMID 35430440)
- [Air Pollutants results in increased abundance of Ozone] which affects the expression of MPLKIP mRNA (PMID 35430440)
- [Air Pollutants results in increased abundance of [Acrolein co-treated with methacrylaldehyde co-treated with alpha-pinene co-treated with Ozone]] which results in increased oxidation of MPP1 mRNA (PMID 32699268)
- [Air Pollutants results in increased abundance of Particulate Matter] which results in decreased expression of MPP1 mRNA (PMID 37586242)
- [Air Pollutants results in increased abundance of [Acrolein co-treated with methacrylaldehyde co-treated with alpha-pinene co-treated with Ozone]] which results in increased expression of MPP2 mRNA (PMID 32699268)
- [Air Pollutants results in increased abundance of Particulate Matter analog] which results in decreased expression of MPP2 mRNA (PMID 38156290)
- [Air Pollutants results in increased abundance of Particulate Matter] which results in decreased expression of MPP2 mRNA (PMID 38156290)
- [Air Pollutants results in increased abundance of Particulate Matter analog] which results in decreased expression of MPP7 mRNA (PMID 38156290)
- [Air Pollutants results in increased abundance of Particulate Matter] which results in decreased expression of MPP7 mRNA (PMID 38156290)
- [Smoke results in increased abundance of Air Pollutants] which results in decreased expression of MPP7 mRNA (PMID 38245732)
- [Air Pollutants results in increased abundance of Particulate Matter] which results in decreased expression of MPPED2 mRNA (PMID 26382838)
- [Air Pollutants results in increased abundance of [Acrolein co-treated with methacrylaldehyde co-treated with alpha-pinene co-treated with Ozone]] which results in increased oxidation of MPRIP mRNA (PMID 32699268)
- [Air Pollutants results in increased abundance of [Acrolein co-treated with methacrylaldehyde co-treated with alpha-pinene co-treated with Ozone]] which results in decreased expression of MPST mRNA (PMID 32699268)
- [[Coal results in increased abundance of Smoke] which results in increased abundance of Air Pollutants] which results in increased expression of MPST mRNA (PMID 26468118)
- [Air Pollutants results in increased abundance of Ozone] which affects the expression of MPV17 mRNA (PMID 35430440)
- [Air Pollutants results in increased abundance of Particulate Matter] which results in increased expression of MPV17L mRNA (PMID 38156290)
- [[Coal results in increased abundance of Smoke] which results in increased abundance of Air Pollutants] which results in increased expression of MPV17L mRNA (PMID 26468118)
- [Air Pollutants results in increased abundance of Particulate Matter analog] which results in decreased expression of MPZL2 mRNA (PMID 38156290)
- [Air Pollutants results in increased abundance of Particulate Matter] which results in decreased expression of MPZL2 mRNA (PMID 38156290)
- [Air Pollutants results in increased abundance of Ozone] which affects the expression of MR1 mRNA (PMID 35430440)
- [Smoke results in increased abundance of Air Pollutants] which results in increased expression of MR1 mRNA (PMID 38245732)
- [Air Pollutants results in increased abundance of Particulate Matter analog] which results in increased expression of MRAS mRNA (PMID 38156290)
- [Air Pollutants results in increased abundance of Particulate Matter] which results in increased expression of MRAS mRNA (PMID 38156290)
- [Air Pollutants results in increased abundance of [Acrolein co-treated with methacrylaldehyde co-treated with alpha-pinene co-treated with Ozone]] which results in increased expression of and results in increased oxidation of MRC2 mRNA (PMID 32699268)
- [Air Pollutants results in increased abundance of [Acrolein co-treated with methacrylaldehyde co-treated with alpha-pinene co-treated with Ozone]] which results in increased oxidation of MRFAP1 mRNA (PMID 32699268)
- [Air Pollutants results in increased abundance of Particulate Matter] which results in decreased expression of MRFAP1 mRNA (PMID 35653832, 37586242)
- [Air Pollutants results in increased abundance of Particulate Matter] which results in decreased expression of MRFAP1L1 mRNA (PMID 37586242)
- [Air Pollutants results in increased abundance of Particulate Matter] which results in decreased expression of MRGPRF mRNA (PMID 37586242)
- [Smoke results in increased abundance of Air Pollutants] which results in increased expression of MRLN mRNA (PMID 38245732)
- [Air Pollutants results in increased abundance of Ozone] which affects the expression of MRM3 mRNA (PMID 35430440)
- [Air Pollutants results in increased abundance of Particulate Matter] which results in decreased expression of MRM3 mRNA (PMID 37586242)
- [Air Pollutants results in increased abundance of [Acrolein co-treated with methacrylaldehyde co-treated with alpha-pinene co-treated with Ozone]] which results in increased expression of MROH1 mRNA (PMID 32699268)
- [Air Pollutants results in increased abundance of Ozone] which affects the expression of MROH1 mRNA (PMID 35430440)
- [Air Pollutants results in increased abundance of Ozone] which affects the expression of MROH6 mRNA (PMID 35430440)
- [Air Pollutants results in increased abundance of Particulate Matter] which results in decreased expression of MROH6 mRNA (PMID 38156290)
- [Air Pollutants results in increased abundance of Particulate Matter analog] which results in increased expression of MROH8 mRNA (PMID 38156290)
- [Air Pollutants results in increased abundance of Particulate Matter] which results in increased expression of MROH8 mRNA (PMID 38156290)
- [Air Pollutants results in increased abundance of Particulate Matter] which results in decreased expression of MRPL1 mRNA (PMID 37586242)
- [Air Pollutants results in increased abundance of Ozone] which affects the expression of MRPL11 mRNA (PMID 35430440)
- [Air Pollutants results in increased abundance of Particulate Matter] which results in decreased expression of MRPL12 mRNA (PMID 38156290)
- [Air Pollutants results in increased abundance of Ozone] which affects the expression of MRPL13 mRNA (PMID 35430440)
- [Air Pollutants results in increased abundance of Particulate Matter] which results in decreased expression of MRPL13 mRNA (PMID 37586242)
- [Air Pollutants results in increased abundance of Particulate Matter] which results in decreased expression of MRPL14 mRNA (PMID 37586242)
- [Air Pollutants results in increased abundance of Particulate Matter] which results in decreased expression of MRPL15 mRNA (PMID 37586242)
- [Air Pollutants results in increased abundance of Particulate Matter] which results in decreased expression of MRPL16 mRNA (PMID 37586242)
- [Smoke results in increased abundance of Air Pollutants] which results in decreased expression of MRPL2 mRNA (PMID 38245732)
- [Air Pollutants results in increased abundance of Particulate Matter] which results in decreased expression of MRPL22 mRNA (PMID 37586242)
- [Air Pollutants results in increased abundance of Particulate Matter] which results in decreased expression of MRPL27 mRNA (PMID 37586242)
- [Air Pollutants results in increased abundance of Particulate Matter] which results in decreased expression of MRPL28 mRNA (PMID 38156290)
- [Air Pollutants results in increased abundance of [Acrolein co-treated with methacrylaldehyde co-treated with alpha-pinene co-treated with Ozone]] which results in increased oxidation of MRPL3 mRNA (PMID 32699268)
- [Air Pollutants results in increased abundance of Particulate Matter] which results in decreased expression of MRPL32 mRNA (PMID 37586242)
- [Air Pollutants results in increased abundance of Ozone] which affects the expression of MRPL33 mRNA (PMID 35430440)
- [Air Pollutants results in increased abundance of Particulate Matter] which results in decreased expression of MRPL33 mRNA (PMID 37586242)
- [Air Pollutants results in increased abundance of Particulate Matter] which results in decreased expression of MRPL34 mRNA (PMID 38156290)
- [Air Pollutants results in increased abundance of Ozone] which affects the expression of MRPL36 mRNA (PMID 35430440)
- [Air Pollutants results in increased abundance of Particulate Matter] which results in decreased expression of MRPL36 mRNA (PMID 37586242)
- [Air Pollutants results in increased abundance of [Acrolein co-treated with methacrylaldehyde co-treated with alpha-pinene co-treated with Ozone]] which results in increased oxidation of MRPL38 mRNA (PMID 32699268)
- [Smoke results in increased abundance of Air Pollutants] which results in increased expression of MRPL38 mRNA (PMID 38245732)
- [Air Pollutants results in increased abundance of [Acrolein co-treated with methacrylaldehyde co-treated with alpha-pinene co-treated with Ozone]] which results in increased oxidation of MRPL4 mRNA (PMID 32699268)
- [Air Pollutants results in increased abundance of Ozone] which affects the expression of MRPL40 mRNA (PMID 35430440)
- [Air Pollutants results in increased abundance of Particulate Matter] which results in decreased expression of MRPL40 mRNA (PMID 37586242)
- [Air Pollutants results in increased abundance of Particulate Matter] which results in decreased expression of MRPL41 mRNA (PMID 38156290)
- [Air Pollutants results in increased abundance of [Acrolein co-treated with methacrylaldehyde co-treated with alpha-pinene co-treated with Ozone]] which results in decreased expression of MRPL42 mRNA (PMID 32699268)
- [Air Pollutants results in increased abundance of Ozone] which affects the expression of MRPL42 mRNA (PMID 35430440)
- [Air Pollutants results in increased abundance of Particulate Matter] which results in decreased expression of MRPL42 mRNA (PMID 37586242)
- [Air Pollutants results in increased abundance of Particulate Matter] which results in decreased expression of MRPL43 mRNA (PMID 37586242)
- [[Coal results in increased abundance of Smoke] which results in increased abundance of Air Pollutants] which results in decreased expression of MRPL44 mRNA (PMID 26468118)
- [Air Pollutants results in increased abundance of Ozone] which affects the expression of MRPL45 mRNA (PMID 35430440)
- [Air Pollutants results in increased abundance of Particulate Matter] which results in decreased expression of MRPL46 mRNA (PMID 37586242)
- [Air Pollutants results in increased abundance of Ozone] which affects the expression of MRPL48 mRNA (PMID 35430440)
- [Air Pollutants results in increased abundance of Particulate Matter] which results in decreased expression of MRPL48 mRNA (PMID 37586242)
- [Air Pollutants results in increased abundance of Ozone] which affects the expression of MRPL52 mRNA (PMID 35430440)
- [Air Pollutants results in increased abundance of Particulate Matter] which results in decreased expression of MRPL52 mRNA (PMID 37586242)
- [[Coal results in increased abundance of Smoke] which results in increased abundance of Air Pollutants] which results in increased expression of MRPL54 mRNA (PMID 26468118)
- [Air Pollutants results in increased abundance of [Acrolein co-treated with methacrylaldehyde co-treated with alpha-pinene co-treated with Ozone]] which results in increased oxidation of MRPL58 mRNA (PMID 32699268)
